# small toxic protein IbsA
KEGG ortholog K19149
Symbol: ibsA

[Genes in model organisms]
Escherichia coli K-12 MG1655: ibsA
